Signalling family: NECTIN signalling
Organism: Mus musculus
Source: CellChatDB v2

Ligand -> receptor pairs (+ joins subunits):
Nectin1 -> Cadm3 (cell-cell contact; PMID 23027581)
Nectin1 -> Cd96 (cell-cell contact; PMID 23027581)
Nectin1 -> Nectin4 (cell-cell contact; PMID 23027581)
Nectin3 -> Nectin2 (cell-cell contact; PMID 23027581)
Nectin3 -> Pvr (cell-cell contact; PMID 23027581)
Nectin3 -> Tigit (cell-cell contact; KEGG: mmu04514; PMID 1313846)
Nectin2 -> Cd226 (cell-cell contact; KEGG: mmu04514)
Nectin2 -> Tigit (cell-cell contact; KEGG: mmu04514)
Nectin1 -> Nectin3 (cell-cell contact; KEGG: mmu04514)

Ligand-side genes: Nectin1 (Nectin-1); Nectin2 (Nectin-2); Nectin3 (Nectin-3)
Receptor genes: Cadm3 (Cell adhesion molecule 3); Cd226 (CD226 antigen); Cd96 (T-cell surface protein tactile); Nectin2 (Nectin-2); Nectin3 (Nectin-3); Nectin4 (Nectin-4); Pvr; Tigit (T-cell immunoreceptor with Ig and ITIM domains)